Curated chemical-gene interactions, Comparative Toxicogenomics Database (part 15 of 50)
Organism: Mus musculus

- cholan-2,3,24-tryl-2,3,24-trisulfate inhibits the reaction [the compound results in increased expression of IL1B mRNA] (PMID 21141967)
- [Cholesterol co-treated with the compound] results in increased secretion of IL1B protein (PMID 33239236)
- Cholesterol promotes the reaction [the compound results in increased secretion of IL1B protein] (PMID 22869926)
- Chromium Alloys promotes the reaction [the compound results in increased secretion of IL1B protein] (PMID 10602080)
- cinnamaldehyde inhibits the reaction [the compound results in increased expression of IL1B mRNA] (PMID 20467561)
- ciprofibrate inhibits the reaction [the compound results in increased secretion of IL1B protein] (PMID 15968640)
- [Cisplatin co-treated with the compound] results in increased expression of IL1B protein (PMID 21148032)
- [Cisplatin promotes the reaction [the compound binds to TLR4 protein]] which results in increased expression of IL1B protein (PMID 21148032)
- Clopidogrel inhibits the reaction [the compound results in increased expression of IL1B protein] (PMID 30537341)
- coagulin-L inhibits the reaction [the compound results in increased expression of IL1B protein] (PMID 27568862)
- coagulin-L inhibits the reaction [the compound results in increased secretion of IL1B protein] (PMID 27568862)
- cobaltiprotoporphyrin inhibits the reaction [the compound results in increased expression of IL1B mRNA] (PMID 25171655, 33049506)
- cobaltiprotoporphyrin inhibits the reaction [the compound results in increased secretion of IL1B protein] (PMID 33049506)
- cordycepin inhibits the reaction [the compound results in increased expression of IL1B mRNA] (PMID 25342887, 28962083)
- cordycepin inhibits the reaction [the compound results in increased expression of IL1B protein] (PMID 28962083)
- cordycepin inhibits the reaction [the compound results in increased secretion of IL1B protein] (PMID 25342887)
- CRT 0066101 inhibits the reaction [the compound results in increased expression of IL1B mRNA] (PMID 37182445)
- CRT 0066101 inhibits the reaction [the compound results in increased expression of IL1B protein] (PMID 37182445)
- Cryptoxanthins inhibits the reaction [the compound results in increased expression of IL1B mRNA] (PMID 26686910)
- Curcumin analog inhibits the reaction [the compound results in increased expression of IL1B protein] (PMID 36156276)
- Curcumin inhibits the reaction [the compound results in increased expression of IL1B mRNA] (PMID 20712904)
- Curcumin inhibits the reaction [the compound results in increased secretion of IL1B protein] (PMID 38056805)
- cyanoginosin LR inhibits the reaction [the compound results in increased expression of IL1B mRNA] (PMID 15712326)
- cyclohexyl carbamic acid 3'-carbamoylbiphenyl-3-yl ester inhibits the reaction [the compound results in increased expression of IL1B mRNA] (PMID 31121907)
- cynatratoside-C inhibits the reaction [the compound results in increased secretion of IL1B protein] (PMID 29113806)
- cypermethrin inhibits the reaction [the compound results in increased expression of IL1B mRNA] (PMID 29471534)
- Cytochalasin D inhibits the reaction [[the compound co-treated with Silicon Dioxide] results in increased cleavage of and results in increased secretion of IL1B protein] (PMID 18604214)
- Cytochalasin D inhibits the reaction [[the compound co-treated with Uric Acid] results in increased cleavage of and results in increased secretion of IL1B protein] (PMID 18604214)
- deoxynivalenol promotes the reaction [the compound results in increased expression of IL1B mRNA] (PMID 16687389)
- deoxynivalenol promotes the reaction [the compound results in increased expression of IL1B protein] (PMID 12773775)
- Dexamethasone inhibits the reaction [the compound results in increased expression of and results in increased secretion of IL1B protein] (PMID 35616142)
- Dexamethasone inhibits the reaction [the compound results in increased expression of IL1B mRNA] (PMID 16880258, 18457866, 18710581)
- Dexamethasone inhibits the reaction [the compound results in increased expression of IL1B protein] (PMID 16880258, 24244327, 27568862)
- Dexamethasone inhibits the reaction [the compound results in increased secretion of IL1B protein] (PMID 27568862, 30102002, 37115471)
- Dexmedetomidine inhibits the reaction [the compound results in increased expression of IL1B protein] (PMID 38901789)
- Dexmedetomidine inhibits the reaction [the compound results in increased secretion of IL1B protein] (PMID 30102002)
- [Dextran Sulfate co-treated with the compound] results in increased expression of and results in increased secretion of IL1B protein (PMID 27611972)
- [Dextran Sulfate co-treated with the compound] results in increased expression of IL1B mRNA (PMID 27611972)
- diallyl disulfide inhibits the reaction [[Ethanol co-treated with the compound] results in increased expression of IL1B protein] (PMID 35526736)
- diallyl disulfide inhibits the reaction [[the compound co-treated with Uric Acid] results in increased secretion of IL1B protein] (PMID 36796188)
- diallyl trisulfide inhibits the reaction [[the compound co-treated with Uric Acid] results in increased expression of and results in increased secretion of IL1B protein] (PMID 36796188)
- diallyl trisulfide inhibits the reaction [[the compound co-treated with Uric Acid] results in increased expression of IL1B mRNA] (PMID 36796188)
- diallyl trisulfide inhibits the reaction [the compound results in increased expression of and results in increased secretion of IL1B protein] (PMID 25500681)
- diallyl trisulfide inhibits the reaction [the compound results in increased expression of IL1B mRNA] (PMID 25500681)
- diaoxinxuekang inhibits the reaction [the compound results in increased expression of IL1B mRNA] (PMID 26571085)
- diphenyleneiodonium inhibits the reaction [the compound results in increased expression of IL1B mRNA] (PMID 19005069)
- diphenyleneiodonium inhibits the reaction [the compound results in increased secretion of IL1B protein] (PMID 19005069)
- diphenyleneiodonium inhibits the reaction [Silicon Dioxide analog promotes the reaction [the compound results in increased expression of IL1B protein]] (PMID 24685903)
- Disulfiram inhibits the reaction [the compound results in increased secretion of IL1B protein] (PMID 32367036)
- dorsomorphin inhibits the reaction [AICA ribonucleotide inhibits the reaction [the compound results in increased expression of IL1B mRNA]] (PMID 24465016)
- dorsomorphin inhibits the reaction [HU 308 inhibits the reaction [[Dextran Sulfate co-treated with the compound] results in increased expression of IL1B protein]] (PMID 27611972)
- dorsomorphin inhibits the reaction [Quercetin inhibits the reaction [the compound results in increased expression of IL1B mRNA]] (PMID 24465016)
- dorsomorphin promotes the reaction [the compound results in increased expression of IL1B mRNA] (PMID 24465016)
- Dronabinol inhibits the reaction [the compound results in increased expression of and results in increased secretion of IL1B protein] (PMID 26824325)
- Drugs, Chinese Herbal inhibits the reaction [the compound results in increased expression of IL1B mRNA] (PMID 20558268)
- Drugs, Chinese Herbal inhibits the reaction [the compound results in increased expression of IL1B protein] (PMID 34874107)
- Edaravone inhibits the reaction [the compound results in increased expression of IL1B mRNA] (PMID 36343683)
- Edaravone inhibits the reaction [the compound results in increased expression of IL1B protein] (PMID 36343683)
- epigallocatechin gallate inhibits the reaction [the compound results in increased expression of IL1B protein] (PMID 36056792)
- eriodictyol inhibits the reaction [the compound results in increased expression of IL1B mRNA] (PMID 21544733)
- eriodictyol inhibits the reaction [the compound results in increased expression of IL1B protein] (PMID 21544733, 31860763)
- Esculin inhibits the reaction [the compound results in increased secretion of IL1B protein] (PMID 39142713)
- [Ethanol co-treated with the compound] results in increased expression of IL1B mRNA (PMID 31711802)
- [Ethanol co-treated with the compound] results in increased expression of IL1B protein (PMID 31711802, 35526736)
- [ethion co-treated with the compound] results in increased expression of IL1B protein (PMID 30225615)
- [ethyl 6-(N-(2-chloro-4-fluorophenyl)sulfamoyl)cyclohex-1-ene-1-carboxylate co-treated with cordycepin] inhibits the reaction [the compound results in increased expression of IL1B mRNA] (PMID 25342887)
- [ethyl 6-(N-(2-chloro-4-fluorophenyl)sulfamoyl)cyclohex-1-ene-1-carboxylate co-treated with cordycepin] inhibits the reaction [the compound results in increased expression of IL1B protein] (PMID 25342887)
- [ethyl 6-(N-(2-chloro-4-fluorophenyl)sulfamoyl)cyclohex-1-ene-1-carboxylate co-treated with cordycepin] inhibits the reaction [the compound results in increased secretion of IL1B protein] (PMID 25342887)
- [ethyl 6-(N-(2-chloro-4-fluorophenyl)sulfamoyl)cyclohex-1-ene-1-carboxylate co-treated with diallyl trisulfide] inhibits the reaction [the compound results in increased expression of IL1B mRNA] (PMID 25500681)
- ethyl 6-(N-(2-chloro-4-fluorophenyl)sulfamoyl)cyclohex-1-ene-1-carboxylate inhibits the reaction [the compound results in increased expression of and results in increased secretion of IL1B protein] (PMID 25500681)
- ethyl 6-(N-(2-chloro-4-fluorophenyl)sulfamoyl)cyclohex-1-ene-1-carboxylate inhibits the reaction [the compound results in increased expression of IL1B mRNA] (PMID 25500681)
- ethyl 6-(N-(2-chloro-4-fluorophenyl)sulfamoyl)cyclohex-1-ene-1-carboxylate promotes the reaction [diallyl trisulfide inhibits the reaction [the compound results in increased secretion of IL1B protein]] (PMID 25500681)
- Ethylene Chlorohydrin promotes the reaction [the compound results in increased expression of IL1B mRNA] (PMID 26962056, 31499194)
- Eugenol inhibits the reaction [the compound results in increased expression of IL1B mRNA] (PMID 12963494)
- Eugenol inhibits the reaction [the compound results in increased expression of IL1B protein] (PMID 12963494)
- evodiamine inhibits the reaction [the compound results in increased expression of IL1B mRNA] (PMID 34401976)
- evodiamine inhibits the reaction [the compound results in increased expression of IL1B protein] (PMID 34401976)
- Farnesol inhibits the reaction [[Alendronate co-treated with the compound] results in increased expression of IL1B protein] (PMID 20304105)
- Fast Green FCF inhibits the reaction [the compound results in increased expression of IL1B protein] (PMID 31139084)
- [Fenofibrate co-treated with Alitretinoin] inhibits the reaction [the compound results in increased secretion of IL1B protein] (PMID 15968640)
- Fenofibrate inhibits the reaction [the compound results in increased expression of IL1B mRNA] (PMID 21300114)
- Fenofibrate inhibits the reaction [the compound results in increased secretion of IL1B protein] (PMID 15968640)
- ferulic acid inhibits the reaction [the compound results in increased expression of IL1B protein] (PMID 33140555)
- fidarestat inhibits the reaction [the compound results in increased expression of IL1B mRNA] (PMID 22253906)
- fidarestat inhibits the reaction [the compound results in increased expression of IL1B protein] (PMID 22253906)
- flavokawain A inhibits the reaction [the compound results in increased expression of IL1B protein] (PMID 23727179)
- Fluoxetine inhibits the reaction [the compound results in increased expression of IL1B protein] (PMID 36169195)
- Folic Acid inhibits the reaction [the compound results in increased expression of IL1B] (PMID 24177262)
- Folic Acid inhibits the reaction [the compound results in increased expression of IL1B mRNA] (PMID 21528358)
- Folic Acid inhibits the reaction [the compound results in increased secretion of IL1B protein] (PMID 21528358)
- formononetin inhibits the reaction [the compound results in increased expression of IL1B mRNA] (PMID 39855309)
- formononetin inhibits the reaction [the compound results in increased expression of IL1B protein] (PMID 39855309)
- fraxinellone inhibits the reaction [the compound results in increased expression of IL1B protein] (PMID 25448682)
- fucoxanthin analog inhibits the reaction [the compound results in increased expression of IL1B mRNA] (PMID 22735499)
- fucoxanthin inhibits the reaction [the compound results in increased expression of and results in increased secretion of IL1B protein] (PMID 35616142)
- ganoderic acid A inhibits the reaction [the compound results in increased expression of IL1B mRNA] (PMID 39111524)
- Gemfibrozil inhibits the reaction [the compound results in increased secretion of IL1B protein] (PMID 15968640)
- genipin inhibits the reaction [the compound results in increased expression of IL1B protein] (PMID 22687549)
- Genistein inhibits the reaction [the compound results in increased expression of IL1B mRNA] (PMID 24491678)
- Genistein inhibits the reaction [the compound results in increased expression of IL1B protein] (PMID 24491678)
- geraniol inhibits the reaction [[Alendronate co-treated with the compound] results in increased expression of IL1B protein] (PMID 20304105)
- geranylgeraniol inhibits the reaction [[Alendronate co-treated with the compound] results in increased expression of IL1B protein] (PMID 20304105)
- gigantol inhibits the reaction [the compound results in increased expression of IL1B mRNA] (PMID 16924582)
- gigantol inhibits the reaction [the compound results in increased expression of IL1B protein] (PMID 16924582)
- ginsenoside Re inhibits the reaction [the compound results in increased expression of IL1B protein] (PMID 22849695)
- ginsenoside Re inhibits the reaction [the compound results in increased secretion of IL1B protein] (PMID 22494059)
- ginsenoside Rg1 inhibits the reaction [the compound results in increased expression of IL1B] (PMID 22214447)
- ginsenoside Rg3 inhibits the reaction [[the compound co-treated with Adenosine Triphosphate] results in increased secretion of IL1B protein] (PMID 33050067)
- Glucosamine analog inhibits the reaction [the compound results in increased expression of and results in increased secretion of IL1B protein] (PMID 18786831)
- Glucosamine inhibits the reaction [the compound results in increased expression of IL1B mRNA] (PMID 20737476)
- glutamyl-(2-(((3,4-dihydro-2,5,7,8-tetramethyl-2-(4,8,12-trimethyltridecyl)-2H-1-benzopyran-6-yl)oxy)carbonyl)-3-((2-(1H-indol-3-yl)ethyl)amino)-3-oxopropyl)-cysteinyl-glycine sodium salt inhibits the reaction [the compound results in increased expression of IL1B mRNA] (PMID 21276822)
- glutamyl-(2-(((3,4-dihydro-2,5,7,8-tetramethyl-2-(4,8,12-trimethyltridecyl)-2H-1-benzopyran-6-yl)oxy)carbonyl)-3-((2-(1H-indol-3-yl)ethyl)amino)-3-oxopropyl)-cysteinyl-glycine sodium salt inhibits the reaction [the compound results in increased secretion of IL1B protein] (PMID 21276822)
- glyceryl-isoeugenol inhibits the reaction [the compound results in increased secretion of IL1B protein] (PMID 21658309)
- glycyrol inhibits the reaction [the compound results in increased expression of IL1B mRNA] (PMID 18666753)
- Glycyrrhiza glabra extract inhibits the reaction [the compound results in increased expression of IL1B protein] (PMID 37115471)
- Glycyrrhiza glabra extract inhibits the reaction [the compound results in increased secretion of IL1B protein] (PMID 37115471)
- goniothalamin inhibits the reaction [the compound results in increased expression of IL1B protein] (PMID 37477137)
- gypenoside LXXV inhibits the reaction [[the compound co-treated with Adenosine Triphosphate] results in increased secretion of IL1B protein] (PMID 33050067)
- Hemin inhibits the reaction [[the compound co-treated with Galactosamine] results in increased expression of IL1B protein] (PMID 35691465)
- hesperetin analog affects the reaction [PPARG protein affects the reaction [the compound results in increased expression of IL1B protein]] (PMID 28428136)
- hesperetin analog inhibits the reaction [the compound results in increased expression of IL1B mRNA] (PMID 28428136)
- hesperetin analog inhibits the reaction [the compound results in increased expression of IL1B protein] (PMID 28428136)
- hesperetin inhibits the reaction [the compound results in increased secretion of IL1B protein] (PMID 28428136)
- Hesperidin inhibits the reaction [the compound results in increased expression of IL1B protein] (PMID 17400256)
- Hirudins inhibits the reaction [[the compound co-treated with Adenosine Triphosphate] results in increased secretion of IL1B protein] (PMID 34212273)
- homoeriodictyol inhibits the reaction [the compound results in increased expression of IL1B mRNA] (PMID 31850465)
- homoeriodictyol inhibits the reaction [the compound results in increased secretion of IL1B protein] (PMID 31850465)
- HU 308 inhibits the reaction [[Dextran Sulfate co-treated with the compound] results in increased expression of and results in increased secretion of IL1B protein] (PMID 27611972)
- HU 308 inhibits the reaction [[Dextran Sulfate co-treated with the compound] results in increased secretion of IL1B protein] (PMID 27611972)
- hydroquinone inhibits the reaction [the compound results in increased expression of IL1B mRNA] (PMID 17464197, 19148301)
- hydroquinone inhibits the reaction [the compound results in increased secretion of IL1B protein] (PMID 19148301)
- hydroxyethyl methacrylate inhibits the reaction [the compound results in increased expression of IL1B mRNA] (PMID 28188892)
- hydroxyethyl methacrylate inhibits the reaction [the compound results in increased expression of IL1B protein] (PMID 23182953)
- hydroxyethyl methacrylate inhibits the reaction [the compound results in increased secretion of IL1B protein] (PMID 23182953, 28188892)
- hydroxyethyl methacrylate promotes the reaction [triethylene glycol dimethacrylate inhibits the reaction [the compound results in increased secretion of IL1B protein]] (PMID 23182953)
- hydroxygenkwanin affects the reaction [the compound affects the expression of IL1B mRNA] (PMID 38719169)
- hydroxygenkwanin affects the reaction [the compound affects the secretion of IL1B protein] (PMID 38719169)
- Ibuprofen inhibits the reaction [[the compound co-treated with Adenosine Triphosphate] results in increased expression of and results in increased secretion of IL1B protein] (PMID 36088791)
- IL1B protein promotes the reaction [the compound results in increased expression of PLSCR1 mRNA] (PMID 17590392)
- IL1R1 protein affects the reaction [[the compound co-treated with Alum Compounds] results in increased cleavage of and results in increased secretion of IL1B protein] (PMID 18604214)
- IL1R1 protein affects the reaction [[the compound co-treated with [Aluminum Hydroxide co-treated with Magnesium Hydroxide]] results in increased cleavage of and results in increased secretion of IL1B protein] (PMID 18604214)
- IL4 affects the reaction [the compound results in increased expression of IL1B mRNA] (PMID 22024136)
- IL4 affects the reaction [Rosiglitazone inhibits the reaction [the compound results in increased secretion of IL1B protein]] (PMID 17950491)
- IL6 protein affects the reaction [the compound results in increased secretion of IL1B protein] (PMID 15804595)
- indirubin-3'-monoxime inhibits the reaction [the compound results in increased secretion of IL1B protein] (PMID 21948866)
- Indirubin E804 inhibits the reaction [the compound results in increased expression of IL1B mRNA] (PMID 23107598)
- indole-3-carbinol inhibits the reaction [the compound results in increased secretion of IL1B protein] (PMID 21948866)
- [Industrial Waste co-treated with the compound] results in increased expression of IL1B mRNA (PMID 32339640)
- Industrial Waste inhibits the reaction [the compound results in increased expression of IL1B mRNA] (PMID 21396992)
- [Inorganic Chemicals co-treated with the compound] results in increased expression of IL1B mRNA (PMID 32339640)
- intybin inhibits the reaction [the compound results in increased expression of IL1B mRNA] (PMID 33377310)
- intybin inhibits the reaction [the compound results in increased expression of IL1B protein] (PMID 33377310)
- [Irinotecan co-treated with the compound] results in increased expression of and results in increased secretion of IL1B protein (PMID 26431797)
- [Irinotecan co-treated with the compound] results in increased expression of IL1B mRNA (PMID 26431797)
- Isothiocyanates inhibits the reaction [the compound results in increased expression of IL1B mRNA] (PMID 19159619)
- (+)-JQ1 compound inhibits the reaction [the compound results in increased expression of IL1B mRNA] (PMID 25890327, 26582142)
- (+)-JQ1 compound inhibits the reaction [the compound results in increased secretion of IL1B protein] (PMID 26582142)
- jujuboside A affects the reaction [[Midazolam co-treated with the compound] affects the expression of IL1B mRNA] (PMID 37330271)
- jujuboside A inhibits the reaction [the compound results in increased expression of IL1B mRNA] (PMID 37330271)
- jujuboside A inhibits the reaction [the compound results in increased expression of IL1B protein] (PMID 37330271)
- jujuboside A inhibits the reaction [the compound results in increased phosphorylation of IL1B protein] (PMID 37330271)
- kaempferol 7-O-glucoside inhibits the reaction [the compound results in increased expression of IL1B mRNA] (PMID 29470957)
- kaempferol 7-O-glucoside inhibits the reaction [the compound results in increased secretion of IL1B protein] (PMID 29470957)
- kaempferol inhibits the reaction [the compound results in increased expression of IL1B mRNA] (PMID 30769083)
- Ketamine inhibits the reaction [the compound results in increased expression of IL1B mRNA] (PMID 19540866)
- Ketamine inhibits the reaction [the compound results in increased expression of IL1B protein] (PMID 19540866)
- kukoamine B inhibits the reaction [the compound results in increased expression of and results in increased secretion of IL1B protein] (PMID 25665611, 25667619)
- lactucin inhibits the reaction [the compound results in increased expression of IL1B mRNA] (PMID 33995112)
- Latex promotes the reaction [the compound results in increased expression of IL1B protein] (PMID 18938192)
- LCN2 protein inhibits the reaction [the compound results in increased expression of IL1B mRNA] (PMID 18292240)
- leojaponin inhibits the reaction [[the compound co-treated with Adenosine Triphosphate] results in increased secretion of IL1B protein] (PMID 34118343)
- leojaponin inhibits the reaction [[the compound co-treated with Uric Acid] results in increased secretion of IL1B protein] (PMID 34118343)
- leojaponin inhibits the reaction [[Nigericin co-treated with the compound] results in increased secretion of IL1B protein] (PMID 34118343)
- leptomycin B inhibits the reaction [[the compound co-treated with aluminum sulfate] results in increased expression of IL1B protein] (PMID 23430110)
- licochalcone B analog inhibits the reaction [the compound results in increased expression of IL1B mRNA] (PMID 25451593)
- licochalcone B analog inhibits the reaction [the compound results in increased secretion of IL1B protein] (PMID 25451593)
- liensinine inhibits the reaction [the compound results in increased expression of IL1B mRNA] (PMID 38692452)
- linderalactone inhibits the reaction [the compound results in increased expression of IL1B mRNA] (PMID 37741124)
- [the compound affects the susceptibility to [Air Pollutants results in increased abundance of Particulate Matter]] which results in increased expression of IL1B protein (PMID 37062408)
- [the compound co-treated with 1,4-bis(2-(3,5-dichloropyridyloxy))benzene] results in increased expression of IL1B mRNA (PMID 22466549)
- [the compound co-treated with 2-oxothiazolidine-4-carboxylic acid] results in increased secretion of IL1B protein (PMID 28188892)
- [the compound co-treated with 7alpha,8beta-dihydroxydeepoxysarcophine] results in decreased expression of IL1B protein (PMID 33375440)
- [the compound co-treated with Adenosine Triphosphate] results in increased cleavage of and results in increased secretion of IL1B protein (PMID 26819091)
- [the compound co-treated with Adenosine Triphosphate] results in increased cleavage of IL1B protein (PMID 19130485)
- [the compound co-treated with Adenosine Triphosphate] results in increased expression of and results in increased activity of and results in increased secretion of IL1B protein (PMID 23430110)
- [the compound co-treated with Adenosine Triphosphate] results in increased expression of and results in increased secretion of IL1B protein (PMID 26086368, 26431797, 36088791)
- [the compound co-treated with Adenosine Triphosphate] results in increased expression of IL1B mRNA (PMID 26086368, 26431797)
- [the compound co-treated with Adenosine Triphosphate] results in increased secretion of and results in increased cleavage of IL1B protein (PMID 18604214)
- [the compound co-treated with Adenosine Triphosphate] results in increased secretion of IL1B protein (PMID 19130485, 24158569, 26068648)
- [the compound co-treated with Alum Compounds] results in increased cleavage of and results in increased secretion of IL1B protein (PMID 18604214)
- [the compound co-treated with [Aluminum Hydroxide co-treated with Magnesium Hydroxide]] results in increased cleavage of and results in increased secretion of IL1B protein (PMID 18604214)
- [the compound co-treated with aluminum sulfate] results in increased expression of and results in increased activity of and results in increased secretion of IL1B protein (PMID 23430110)
- [the compound co-treated with aluminum sulfate] results in increased secretion of IL1B protein (PMID 24158569)
- [the compound co-treated with bavachinin] results in increased expression of IL1B mRNA (PMID 38969277)
- [the compound co-treated with bavachinin] results in increased expression of IL1B protein (PMID 38969277)
- [the compound co-treated with Benzo(a)pyrene] results in increased expression of IL1B mRNA (PMID 22466549)
- [the compound co-treated with deoxynivalenol] results in increased expression of IL1B mRNA (PMID 12773775)
- [the compound co-treated with deoxynivalenol] results in increased expression of IL1B protein (PMID 28935500)
- [the compound co-treated with Galactosamine] results in increased expression of IL1B mRNA (PMID 35691465)
- [the compound co-treated with Galactosamine] results in increased expression of IL1B protein (PMID 32453893, 35691465)
- [the compound co-treated with Imiquimod] results in increased secretion of IL1B protein (PMID 36002070)
- [the compound co-treated with indirubin-3'-monoxime] results in decreased secretion of IL1B protein (PMID 21948866)
- [the compound co-treated with indole-3-carbinol] results in decreased secretion of IL1B protein (PMID 21948866)
- [the compound co-treated with manganese chloride] results in increased expression of IL1B protein (PMID 15601679)
- [the compound co-treated with nickel chloride] results in increased secretion of IL1B protein (PMID 24158569)
- [the compound co-treated with Nigericin] results in increased cleavage of and results in increased secretion of IL1B protein (PMID 36002070)
- [the compound co-treated with Nigericin] results in increased cleavage of IL1B protein (PMID 19130485)
- [the compound co-treated with Nigericin] results in increased expression of IL1B protein (PMID 23430110)
- [the compound co-treated with Nigericin] results in increased secretion of IL1B protein (PMID 19130485, 36002070)
- [the compound co-treated with ochratoxin A] results in increased expression of IL1B protein (PMID 28935500)
- [the compound co-treated with Poly dA-dT] results in increased secretion of IL1B protein (PMID 24158569)
- [the compound co-treated with Pregnenolone Carbonitrile] results in increased expression of IL1B mRNA (PMID 22466549)
- [the compound co-treated with Silicon Dioxide] results in increased secretion of and results in increased cleavage of IL1B protein (PMID 18604214)
- [the compound co-treated with SNCA protein] results in increased expression of IL1B mRNA (PMID 22122884)
- [the compound co-treated with Thioglycolates] results in increased expression of IL1B mRNA (PMID 22698256)
- [the compound co-treated with Uric Acid] results in increased expression of and results in increased activity of and results in increased secretion of IL1B protein (PMID 23430110)
- [the compound co-treated with Uric Acid] results in increased expression of and results in increased secretion of IL1B protein (PMID 36796188)
- [the compound co-treated with Uric Acid] results in increased expression of IL1B mRNA (PMID 36796188)
- [the compound co-treated with Uric Acid] results in increased secretion of and results in increased cleavage of IL1B protein (PMID 18604214)
- [the compound co-treated with Uric Acid] results in increased secretion of IL1B protein (PMID 24158569, 34118343, 36002070)
- [the compound co-treated with Zymosan] results in increased expression of IL1B mRNA (PMID 15213630)
- the compound promotes the reaction [deoxynivalenol results in increased expression of IL1B mRNA] (PMID 16009389, 16687389)
- the compound promotes the reaction [deoxynivalenol results in increased expression of IL1B protein] (PMID 16009389)
- the compound promotes the reaction [Dinitrochlorobenzene results in increased expression of IL1B mRNA] (PMID 16687389)
- the compound promotes the reaction [ethion results in increased expression of IL1B mRNA] (PMID 30225615)

Compound: Lipopolysaccharides (MeSH D008070)
